A compound

Properties
* Formula: C4H6N2S4. 2Na
* Exact mass: 255.9209
* Mol weight: 256.35

Classification
* Pesticides > Pesticides > Fungicides > Dithiocarbamate fungicides

This compound is Nabam.
KEGG compound C18748

Cross-references
* CAS: 142-59-6
* PubChem: 124489422
